Reactions with no subsystem in an organism that the file does not name
Subsystem of OptFlux repository model iAI549, a genome-scale metabolic model of an organism that the file does not name. It holds 1 reaction.

- 0.0001 Acetyl CoA + 0.0047 Adenosylcobalamin + 0.0958 L Alanine + 0.001 AMP + 0.0552 L Arginine + 0.045 L Asparagine + 0.045 L Aspartate + 85.5 ATP + 6e-06 CoA + 0.1063 CTP + 0.0172 L Cysteine + 0.0955 dATP + 0.0847 dCTP + 0.0019 dodecanoate C120 + 0.0847 dGTP + 0.0955 dTTP + 0.0471 Fatty acid Iso C170 + 0.0491 L Glutamine + 0.0491 L Glutamate + 0.1145 Glycine + 0.0154 glycogen + 0.1586 GTP + 85.5 H2O + 0.0865 Hexadecanoate n C160 + 0.0178 L Histidine + 0.0047 Homospermidine + 0.001 Icosanoate n C200 + 0.0545 L Isoleucine + 0.0845 L Leucine + 0.064 L Lysine + 0.0288 L Methionine + 0.0022 NAD+ + 0.0001 Nicotinamide adenine dinucleotide reduced + 0.0001 NADP+ + 0.0004 Nicotinamide adenine dinucleotide phosphate reduced + 0.0376 octadecanoate n C180 + 0.0007 octadecenoate n C181 + 0.0347 L Phenylalanine + 0.0415 L Proline + 0.0262 Putrescine + 0.0405 L Serine + 3e-06 Succinyl CoA + 0.0001 5 6 7 8 Tetrahydrofolate + 0.0473 L Threonine + 0.0107 L Tryptophan + 0.0154 tetradecanoate C140 + 0.0259 L Tyrosine + 0.0985 UTP + 0.0789 L Valine -> 85.5 ADP + 85.5 H + 85.5 Phosphate in the cytosol. Dehalococcoides CBDB1 biomass demand, no gene assigned.